polyketide synthase / 4-carboxy-3-alkylbut-2-enoyl-[acp] decarboxylase
KEGG ortholog K27305
Symbol: aprG, curF
EC: 4.1.1.125

## Functional classification
* KEGG Orthology (KO) > Brite Hierarchies > Protein families: metabolism > Polyketide biosynthesis proteins
* Enzymes > 4. Lyases > 4.1  Carbon-carbon lyases > 4.1.1  Carboxy-lyases > 4.1.1.125  4-carboxy-3-alkylbut-2-enoyl-[acp] decarboxylase
* Polyketide biosynthesis proteins > Polyketide tailoring proteins > beta-Branched incorporating proteins

## Cross-references
* COG: COG3321 COG0604 COG1024 COG0236

## References
* Grindberg RV et al. Single cell genome amplification accelerates identification of the apratoxin biosynthetic pathway from a complex microbial assemblage. PLoS One 6:e18565 (2011) doi:10.1371/journal.pone.0018565
* Geders TW et al. Crystal structure of the ECH2 catalytic domain of CurF from Lyngbya majuscula. Insights into a decarboxylase involved in polyketide chain beta-branching. J Biol Chem 282:35954-63 (2007) doi:10.1074/jbc.M703921200
